# Monoterpenoid Biosynthesis (SMP0014204, PW015068)

Organism: Arabidopsis thaliana
Category: Metabolite Pathway / Metabolic

## Description
Monoterpenoids are kind of volatile oils, which are derived from geranyl diphosphate (Geranyl-PP/GPP) that are also consisted of two isoprene units. In Arabidopsis thaliana, most reactions in monoterpenoid biosynthesis take place in the chloroplast and require either magnesium or manganese ions as cofactors. S-(+)-linalool synthase catalyzes the conversion of geranyl diphosphate into (+)-linalool. Two different enzymes can function as myrcene synthases and catalyze the conversion of geranyl diphosphate into myrcene: tricyclene synthase and beta-myrcene/(E)-beta-ocimene synthase 2. 1,8-cineole synthase catalyzes two successive reactions in monoterpenoid biosynthesis: the conversion of geranyl diphosphate into alpha-terpineol and the conversion of alpha-terpineol into eucalyptol (1,8-cineole). It also catalyzes four other conversions, all of geranyl diphosphate, into (-)-beta-pinene, (-)-alpha-pinene, sabinene and terpinolene, all with varying frequency. Additionally, (E,E)-alpha-farnesene synthase, an enzyme used in the conversion of farnesyl diphosphate to isomers of farnesene, can additionally catalyze the conversion of geranyl diphosphate into trans-ocimen. Finally, the beta-myrcene/(E)-beta-omicine synthase 2 enzyme can also work to catalyze the conversion of geranyl diphosphate into (-)-limonene. Distinct from the other enzymes listed, (+)-Neomenthol dehydrogenase is an enzyme found in the cytosol that catalyzes the conversion of (-)-menthone into (+)-neomenthol.

## Reactions and transport
1. Geranyl-PP => (-)-β-Pinene + Pyrophosphate; catalysed by 1,8-cineole synthase 1 (TPS27); EC 4.2.3.120; in Chloroplast
2. Geranyl-PP => (-)-α-Pinene + Pyrophosphate; catalysed by 1,8-cineole synthase 1 (TPS27); EC 4.2.3.119; in Chloroplast
3. Geranyl-PP => Terpinolene + Pyrophosphate; catalysed by 1,8-cineole synthase 1 (TPS27); EC 4.2.3.113; in Chloroplast
4. Geranyl-PP => trans-Ocimen + Pyrophosphate; catalysed by (E,E)-alpha-farnesene synthase (TPS03); EC 4.2.3.106; in Chloroplast
5. Geranyl-PP => Pyrophosphate + (-)-Limonene; catalysed by beta-myrcene/(E)-beta-ocimene synthase 2 (AT3G25810); EC 4.2.3.16; in Chloroplast
6. Geranyl-PP => Sabinene + Pyrophosphate; catalysed by 1,8-cineole synthase 1 (TPS27); EC 4.2.3.-; in Chloroplast
7. Water + Geranyl-PP => Pyrophosphate + D-Linalool; catalysed by S-(+)-linalool synthase (TPS14); EC 4.2.3.25; in Chloroplast
8. Geranyl-PP => 7-Methyl-3-methylene-1,6-octadiene + Pyrophosphate; catalysed by beta-myrcene/(E)-beta-ocimene synthase 2 (AT3G25810); in Chloroplast
9. Geranyl-PP => 7-Methyl-3-methylene-1,6-octadiene + Pyrophosphate; catalysed by tricyclene synthase (TPS10); in Chloroplast
10. Water + Geranyl-PP => (S)-α-Terpineol + Pyrophosphate; catalysed by 1,8-cineole synthase 1 (TPS27); EC 4.2.3.108; in Chloroplast
11. (S)-α-Terpineol => Eucalyptol; catalysed by 1,8-cineole synthase 1 (TPS27); in Chloroplast
12. Hydrogen Ion + (-)-Menthone + NADPH => (+)-Neomenthol + NADP; catalysed by (+)-neomenthol dehydrogenase (SDR1); EC 1.1.1.208; in Cytosol

## Linked pathways
Terpenoid Backbone Biosynthesis (SMP0121210) via Geranyl-PP

## Proteins
(E,E)-alpha-farnesene synthase (TPS03, A4FVP2); S-(+)-linalool synthase (TPS14, Q84UV0); tricyclene synthase (TPS10, Q9ZUH4); 1,8-cineole synthase 1 (TPS27, P0DI76); beta-myrcene/(E)-beta-ocimene synthase 2 (AT3G25810, Q9LRZ6); (+)-neomenthol dehydrogenase (SDR1, Q9M2E2)

## Metabolites
(+)-Neomenthol; (-)-Limonene; (-)-Menthone; (-)-α-Pinene; (-)-β-Pinene; (S)-α-Terpineol; 7-Methyl-3-methylene-1,6-octadiene; D-Linalool; Eucalyptol; Geranyl-PP; Hydrogen Ion; NADP; NADPH; Pyrophosphate; Sabinene; Terpinolene; Water; trans-Ocimen

## References
PMID 12566586, PMID 15299125, PMID 11130712, PMID 27862469, PMID 10617197, PMID 10700382, PMID 10819329, PMID 10907853, PMID 12624761, PMID 20463089, PMID 9461215